Protons
organism not stated, Comparative Toxicogenomics Database, MeSH D011522

Protons results in increased activity of protein:
- TRPV1 (PMID 11358970)
